Reaction: D-glucosyl-N-acylsphingosine [side 1] = D-glucosyl-N-acylsphingosine [side 2]
Mass and charge balanced. Transport between compartments.

The same reaction in each source database:
- BiGG: D-glucosyl-N-acylsphingosine [Golgi] = D-glucosyl-N-acylsphingosine [cytosol]
- BiGG: D-glucosyl-N-acylsphingosine [endoplasmic reticulum] = D-glucosyl-N-acylsphingosine [cytosol]

Names: Ceramide transport protein

Source identifiers: BiGG CERT2gt_cho, BiGG CERT2rt_cho
MetaNetX MNXR96647
